Schematic representation illustrating the perturbations in metabolic pathways of miscellaneous metabolites during ARDS
Metabolic Regulation in Acute Respiratory Distress Syndrome: Implications for Inflammation and Oxidative Stress. Lixia Yue, et al. Int J Chron Obstruct Pulmon Dis. 2025;20(NA). PMC11846517, F4

A schematic representation illustrating the perturbations in metabolic pathways of miscellaneous metabolites during ARDS. During ARDS, the metabolism of purine and heme is disrupted, which further instigates the generation of secondary metabolites promoting inflammation and ROS production. Generally, the byproducts resulting from the metabolic pathway of heme exhibit protective effects on pulmonary cells. For additional information, refer to the main text

Text mining of the figure suggests these Homo sapiens genes: CRP, CSRP1, PPIAP10, TNF, IL1A, IL1B, IL6, CXCL2, WDR26, HMOX1
